Mitochondrial inner membrane
Organism: Homo sapiens
Source: Membranome, membrane

Members (77):
1. ADCK5, ANTKMT, ATAD3A, ATAD3B, ATP5MF, ATP5MG, ATP5MJ, ATP5MK, ATP5PB, BCS1L, COA1, COA3, COQ8A, COX11, COX14, COX16, COX4I1, COX4I2, COX6A1, COX6A2, COX6C, COX7A1, COX7A2, COX7A2L, COX7B, COX7B2, COX7C, COX8A, COX8C, DHODH, DNAJC15, DNAJC19, DNAJC30, HTRA2, IMMP2L, IMMT, MCUR1, MICOS13, MICU1, MICU2, MICU3, MT-ATP8, MTLN, MTNAP1, NDUFA1, NDUFA13, NDUFA3, NDUFA4, NDUFA4L2, NDUFB1
2. NDUFB11, NDUFB3, NDUFB4, NDUFB5, NDUFB6, NDUFB8, NDUFC1, PET100, PISD, SCO1, SCO2, SMDT1, SMIM20, STMP1, TIMM21, TIMM29, TIMM50, UQCC3, UQCC4, UQCC5, UQCC6, UQCR10, UQCR11, UQCRFS1, UQCRFS1P1, UQCRQ, YME1L1